Organism: Homo sapiens

Regulation collected from pathway and interaction resources:
1. AR (Androgen receptor) regulates transcription of [this gene product] [HTRIdb; PMID 20610535]
2. Binding partners, no direction known: ARF1 [HINT, HPRD, SPIKE; PMID 10747089, 11950392]; ARF3 [HPRD, SPIKE; PMID 10749927, 16713569]; BACE1 [HINT, HPRD; PMID 14567678, 26053850, 12135764]; CA8 [HINT, IntAct; PMID 25910212, 25416956]; CLINT1 [BioGRID, HINT, HPRD; PMID 12213833, 12429846, 33961781]; CLTC [HINT, HPRD, LMPID, SPIKE; PMID 11301005, 17344219, 11387476]; GGA1 [HINT, IntAct; PMID 14638859, 33961781]; [this gene product] [HINT, HPRD; PMID 12606052, 14638859]; HGS [DOMINO, HINT, Lit-BM-17, SPIKE; PMID 15611048, 19019082]; IGF2R [DOMINO, HINT, HPRD, Lit-BM-17, SPIKE; PMID 11387475, 11390366, 11387476, 11859375, 29358589, 14567678]; LRP3 [HPRD, SPIKE; PMID 11390366]; PIN1 [HPRD, SPIKE; PMID 16189514, 16713569]; RABEP1 [HINT, HPRD, IntAct, Lit-BM-17, SPIKE; PMID 10747088, 12505986, 14665628, 16473621, 33961781, 11387476, 14636058, 17145710]; RABGEF1 [HPRD, SPIKE; PMID 12505986]; SORL1 [DOMINO, HINT, HPRD, IntAct, Lit-BM-17, SPIKE; PMID 11821067, 30679749, 32814053]; SORT1 [DOMINO, HINT, HPRD, IntAct, Lit-BM-17, SPIKE; PMID 11331584, 11390366, 11821067]; SPG21 [HPRD, HuRI, IntAct, SPIKE; PMID 16189514, 32296183]; SYNRG [HPRD, SPIKE; PMID 10747088, 10814529]; TRIM23 [HPRD, SPIKE; PMID 16189514]

Intercellular roles and location: intracellular, receptor

Target: GGA2
Identifier: Q9UJY4
Protein name: ADP-ribosylation factor-binding protein GGA2